Pathway: IMP biosynthesis via de novo pathway
Organism: Lachnoclostridium phytofermentans (strain ATCC 700394 / DSM 18823 / ISDg) (Clostridium phytofermentans)

Class: Purine metabolism

Sub-pathway: 5-amino-1-(5-phospho-D-ribosyl)imidazole from N(2)-formyl-N(1)-(5-phospho-D-ribosyl)glycinamide
Step 2 of 2: Phosphoribosylformylglycinamidine cyclo-ligase, gene purM (Cphy_3469), UniProt A9KHX3, EC 6.3.3.1
  2-formamido-N(1)-(5-O-phospho-beta-D-ribosyl)acetamidine + ATP = 5-amino-1-(5-phospho-beta-D-ribosyl)imidazole + ADP + phosphate + H(+) [RHEA:23032]
  Location: Cytoplasm
  Evidence for the pathway: by sequence model

Sub-pathway: 5-amino-1-(5-phospho-D-ribosyl)imidazole-4-carboxamide from 5-amino-1-(5-phospho-D-ribosyl)imidazole-4-carboxylate
Step 1 of 2: Phosphoribosylaminoimidazole-succinocarboxamide synthase, gene purC (Cphy_3045), UniProt A9KQ90, EC 6.3.2.6
  5-amino-1-(5-phospho-D-ribosyl)imidazole-4-carboxylate + L-aspartate + ATP = (2S)-2-[5-amino-1-(5-phospho-beta-D-ribosyl)imidazole-4-carboxamido]succinate + ADP + phosphate + 2 H(+) [RHEA:22628]
  Evidence for the pathway: by sequence model
